# Zur regulon

Organism: Nocardioides sp. JS614
Source: RegPrecise 3
Regulator type: Transcription factor
Regulation mode: repressor
Size: 4 genes in 1 operons
Method: comparative genomics reconstruction; positions are relative to the first gene's start codon

Regulated operons:
- znuA-znuC-znuB-zur. Sites: TTTGACAATCATTCTCAAT at -29 (score 5.3); GCTGAGAATGATTCTCATG at -7 (score 4.5). Genes: znuA (Noca_1937): Zinc ABC transporter, periplasmic-binding protein ZnuA; znuC (Noca_1936): Zinc ABC transporter, ATP-binding protein ZnuC; znuB (Noca_1935): Zinc ABC transporter, inner membrane permease protein ZnuB; zur (Noca_1934): Zinc homeostasis transcriptional regulator Zur, Fur family.

Biological process: Zinc homeostasis
Effector: Zinc ion, (Zn2+)
Regulator family: FUR
Regulator locus tag: Noca_1934
Regulog: Zur - Frankineae/Propionibacterineae/Pseudonocardiaceae
